Phosphatidylethanolamine biosynthesis in Mycobacterium sp. (strain KMS)

Class: Phospholipid metabolism

Sub-pathway: phosphatidylethanolamine from CDP-diacylglycerol
Step 2 of 2: Phosphatidylserine decarboxylase proenzyme, gene psd (Mkms_0607), UniProt A1UAG5, EC 4.1.1.65
  a 1,2-diacyl-sn-glycero-3-phospho-L-serine + H(+) = a 1,2-diacyl-sn-glycero-3-phosphoethanolamine + CO2 [RHEA:20828]
  Cofactors: pyruvate
  Location: Cell membrane; Peripheral membrane protein
  Evidence for the pathway: by sequence model
